# PR:000003057

Organism: Homo sapiens
Source: iPTMnet

Substrates (phosphorylation sites) (2):
- YAP1 (Yes1 associated transcriptional regulator): S127 (PRO); PMID 20153295, 21214929, 21945154
- DNMT1 (DNA methyltransferase 1): S127 (PRO); PMID 20613874
